# hsa-miR-4484

Organism: Homo sapiens
Source: DIANA-TarBase

Experimentally supported targets (36):
AFF1, ASPM, BATF3, CARINH, CERK, CTNNB1, DAZAP1, DFFA, ELOA, FAM199X, FOXN2, G2E3, IKZF2, IRF4, MORC3, NREP, NUP58, OTUD6B, PAICS, PHAF1, PKMYT1, PPP1CB, PTBP3, PTPRC, RAB14,
RPS20, STARD4, TAB2, TAF12, TMEM177, TNFRSF10B, TRIP11, TULP4, ZC3H12C, ZNF100, ZNF737
